Organism: Homo sapiens
Source: LM22 leukocyte signature matrix

Signature genes expressed highest in this cell type (44):
- PMCH (pro-melanin concentrating hormone)
- CTLA4 (cytotoxic T-lymphocyte associated protein 4)
- CD7 (CD7 molecule)
- CRISP3 (cysteine rich secretory protein 3)
- TYR (tyrosinase)
- TRAV21 (T cell receptor alpha variable 21)
- TRBC1 (T cell receptor beta constant 1)
- TRAV9-2 (T cell receptor alpha variable 9-2)
- GPR171 (G protein-coupled receptor 171)
- TRAV8-6 (T cell receptor alpha variable 8-6)
- FOXP3 (forkhead box P3)
- PLCH2 (phospholipase C eta 2)
- TNFRSF11A (TNF receptor superfamily member 11a)
- BARX2 (BARX homeobox 2)
- CMKLR2 (chemerin chemokine-like receptor 2)
- NTN3 (netrin 3)
- PTPRG (protein tyrosine phosphatase receptor type G)
- LILRA4 (leukocyte immunoglobulin like receptor A4)
- TNFRSF4 (TNF receptor superfamily member 4)
- MBL2 (mannose binding lectin 2)
- LAIR2 (leukocyte associated immunoglobulin like receptor 2)
- CD5 (CD5 molecule)
- RYR1 (ryanodine receptor 1)
- HIC1 (HIC ZBTB transcriptional repressor 1)
- SEPTIN5 (septin 5)
- SEC31B (SEC31 homolog B, COPII component)
- NPAS1 (neuronal PAS domain protein 1)
- SIT1 (signaling threshold regulating transmembrane adaptor 1)
- GPR19 (G protein-coupled receptor 19)
- PCDHA5 (protocadherin alpha 5)
- HMGB3P30 (high mobility group box 3 pseudogene 30)
- KIRREL1 (kirre like nephrin family adhesion molecule 1)
- GYPE (glycophorin E (MNS blood group))
- LOC126987
- CEMP1 (cementum protein 1)
- SSX1 (SSX family member 1)
- CD70 (CD70 molecule)
- SKAP1 (src kinase associated phosphoprotein 1)
- EFNA5 (ephrin A5)
- SPOCK2 (SPARC (osteonectin), cwcv and kazal like domains proteoglycan 2)
- ACAP1 (ArfGAP with coiled-coil, ankyrin repeat and PH domains 1)
- FRMD8 (FERM domain containing 8)
- LTB (lymphotoxin beta)
- CLEC2D (C-type lectin domain family 2 member D)

Cell type: T cells regulatory (Tregs)
